Organism: Mus musculus

Receptors in cell-cell communication lists:
1. Cd274 (Programmed cell death 1 ligand 1): listed by ConnectomeDB2025; most lists have ligand and receptor the other way round; inferred from the human pair; PMID 37389416
2. Pdcd1lg2 (Programmed cell death 1 ligand 2): listed by ConnectomeDB2025; most lists have ligand and receptor the other way round; inferred from the human pair; PMID 12893276

Ligand: Pdcd1
Protein name: Programmed cell death protein 1